MNXR152945: Aldehyde:NADP+ oxidoreductase

Reaction: H(+) + phenyl acetate + NADPH = 2-phenylacetaldehyde + NADP(+) + H2O
Mass and charge balanced.
EC numbers: 1.2.1.5 (aldehyde dehydrogenase [NAD(P)(+)])

The same reaction in each source database:
- ModelSEED rxn01841 (Aldehyde:NADP+ oxidoreductase; R02537): H2O + NADP + alpha-Tolualdehyde = NADPH + H+ + PACT
